Caption: Metabolic pathway related to nitrogen metabolism. Arrows represent enzymatic reactions. Colored bars next to arrows indicate relative fold changes of the corresponding gene between each stage of embryo development and the neighboring previous stage in the absence (C) or presence (P) of PEG. For expression scale, see Figure . Genes included are: Gln synthase (NXCI_147_D06 and ST_20_C09), Glu synthase (NXCI_075_C07 and NXNV_063_H07), Asp transaminase (NXNV_136_H04, NXNV_125_E12, NXCI_124_H09 and ST_40_G07), Asn synthase (NXNV_096_C09), Orn transaminase (NXSI_104_E11), Arg decarboxylase (NXCI_127_G06, ST_22_E07, and NXCI_150_A07), adenosine kinase (AK; NXSI_059_G09, ST_22_G10, NXCI_037_F08, and NXSI_116_A09), S-adenosyl-Met decarboxylase (NXSI_099_F10), S-adenosyl-Met synthase (NXNV_090_A12, NXSI_060_E02, ST_08_F07, NXCI_050_B07, and NXCI_031_E05), and ACC oxidase (NXCI_125_G03). Numbers close to color bars represent the BLASTX score for that particular gene. The + or − signs in boxes indicate significant (P value of Student's t test < 0.01) up-regulation (+) or down-regulation (−) of the gene between control and PEG-treated embryos at that particular stage of development.
Paper: The Effects of Polyethylene Glycol on Gene Expression of Developing White Spruce Somatic Embryos. Claudio Stasolla, et al. Plant Physiol. 2003 Jan;131(1):49-60. PMC166786, F7
Pathway figure: Metabolic pathway related to nitrogen metabolism
